Reactions of EC class 4.2.3 outside named pathways (BKMS-react) (part 2 of 2)

-  (EC 4.2.3); beta-cubebene synthase (EC 4.2.3.128): (2E,6E)-farnesyl diphosphate = alpha-cubebene + diphosphate
   note: natural substrates
   ids: MetaCyc RXN-8548; BRENDA BS444489
- alpha-muurolene synthase (EC 4.2.3.125): (2E,6E)-farnesyl diphosphate = alpha-muurolene + diphosphate
   note: natural substrates
   ids: MetaCyc RXN-8599; BRENDA BR50123
- gamma-muurolene synthase (EC 4.2.3.126): (2E,6E)-farnesyl diphosphate = gamma-muurolene + diphosphate
   note: natural substrates
   ids: MetaCyc RXN-8592; BRENDA BR50124
- demethyl-4-deoxygadusol synthase (EC 4.2.3.154): D-sedoheptulose 7-phosphate = demethyl-4-deoxygadusol + phosphate + H2O
   note: natural substrates
   ids: BRENDA BR51720
- 9,13-epoxylabda-14-ene synthase (EC 4.2.3.189): peregrinol diphosphate = (13xi)-9,13-epoxylabda-14-ene + diphosphate
   note: natural substrates
   ids: MetaCyc RXN-18976; BRENDA BR52217
- (+)-delta-selinene synthase (EC 4.2.3.76): trans,trans-Farnesyl diphosphate <=> Diphosphate + delta-Selinene
   note: natural substrates
   ids: MetaCyc RXN-13413; SABIO-RK 15509
- germacradienol synthase (EC 4.2.3.22): trans,trans-Farnesyl diphosphate + 2 H2O <=> Geosmin + Diphosphate + Acetone
   note: multi-step reaction (see R07647+R09487); natural substrates, multi-step reaction
   ids: KEGG R08543
- aphidicolan-16beta-ol synthase (EC 4.2.3.42): geranylgeranyl diphosphate + H2O = aphidicolan-16beta-ol + diphosphate
   note: natural substrates
   ids: MetaCyc RXN-10631
-  (EC 4.2.3): (2E,6E)-farnesyl diphosphate = diphosphate + (+)-isoitalicene
   note: natural substrates
   ids: MetaCyc RXN-13373
-  (EC 4.2.3): (2E,6E)-farnesyl diphosphate + H2O = intermedeol + diphosphate
   note: natural substrates
   ids: MetaCyc RXN-13399
-  (EC 4.2.3): (2E,6E)-farnesyl diphosphate = eudesma-4,11-diene + diphosphate
   note: natural substrates
   ids: MetaCyc RXN-13409
-  (EC 4.2.3): all-trans-pentaprenyl diphosphate + 2-hydroxyphenazine = 2-(geranylfernesyl)phenazine + diphosphate
   note: This is a hypothetical reaction in the biosynthesis of |FRAME: CPD-7323|. According to the proposed model, the polyprenyl side-chain of methanophenazine is transferred from |FRAME: ALL-TRANS-PENTAPRENYL-DIPHOSPHATE| (GFPP) to |FRAME: CPD-9546|, followed by the selective reduction of its double bond at position 2 |CITS: [9555882]|.; natural substrates
   ids: MetaCyc RXN-18523
-  (EC 4.2.3): (2E,6E)-farnesyl diphosphate = (+)-alpha-amorphene + diphosphate
   note: natural substrates
   ids: MetaCyc RXN-18852
-  (EC 4.2.3): 5-phospho-alpha-D-ribose 1-diphosphate + H2O = D-ribose 5-phosphate + diphosphate
   note: natural substrates
   ids: MetaCyc RXN-19537
-  (EC 4.2.3): geranyl diphosphate = (+)-alpha-thujene + diphosphate
   note: natural substrates
   ids: MetaCyc RXN-5105
-  (EC 4.2.3): (2E,6E)-farnesyl diphosphate = isobazzanene + diphosphate
   note: Arabidopsis thaliana has at least 32 genes with sequence similarity to known terpene synthase (TPS) genes |CITS: [12207221]|, each of which are expressed in one or more organs |CITS: [16297850]|. Terpene synthase genes expressed predominantly in flowers have been further investigated for reactions catalyzed. In flowers, isobazzanene is produced from farnesyl diphosphate by the TPS encoded by AT5G44630|CITS: [15918888]|.  Volatile terpenoids have been identified in floral emissions of Arabidopsis thaliana and associated with pollinator attraction |CITS: [11960742]|, which may serve to produce the limited amount of outcrossing which has been observed in this self-compatible species |CITS: [Abbott89]|. However, production of floral volatile terpenes may serve other functions, such as protection against oxidative stress |CITS: [11743121]| or defense against pathogens |CITS: [10515903]|. Alternatively, this may be a trait that has not yet been eliminated by drift or selection after A. thaliana diverged in this clade containing a number of related self-incompatible species |CITS: [11018155]|.; natural substrates
   ids: MetaCyc RXN-8419
-  (EC 4.2.3): (2E,6E)-farnesyl diphosphate = (+)-beta-barbatene + diphosphate
   note: Arabidopsis thaliana has at least 32 genes with sequence similarity to known terpene synthase (TPS) genes |CITS: [12207221]|, each of which are expressed in one or more organs |CITS: [16297850]|. Terpene synthase genes expressed predominantly in flowers have been further investigated for reactions catalyzed. In flowers, (+)-β-barbatene is produced from farnesyl diphosphate by the TPS encoded by AT5G44630|CITS: [15918888]|.  Volatile terpenoids have been identified in floral emissions of Arabidopsis thaliana and associated with pollinator attraction |CITS: [11960742]|, which may serve to produce the limited amount of outcrossing which has been observed in this self-compatible species |CITS: [Abbott89]|. However, production of floral volatile terpenes may serve other functions, such as protection against oxidative stress |CITS: [11743121]| or defense against pathogens |CITS: [10515903]|. Alternatively, this may be a trait that has not yet been eliminated by drift or selection after A. thaliana diverged in this clade containing a number of related self-incompatible species |CITS: [11018155]|.; natural substrates
   ids: MetaCyc RXN-8421
-  (EC 4.2.3): (2E,6E)-farnesyl diphosphate = beta-acoradiene + diphosphate
   note: Arabidopsis thaliana has at least 32 genes with sequence similarity to known terpene synthase (TPS) genes |CITS: [12207221]|, each of which are expressed in one or more organs |CITS: [16297850]|. Terpene synthase genes expressed predominantly in flowers have been further investigated for reactions catalyzed. In flowers, β-acoradiene is produced from farnesyl diphosphate by the TPS encoded by AT5G44630|CITS: [15918888]|.  Volatile terpenoids have been identified in floral emissions of Arabidopsis thaliana and associated with pollinator attraction |CITS: [11960742]|, which may serve to produce the limited amount of outcrossing which has been observed in this self-compatible species |CITS: [Abbott89]|. However, production of floral volatile terpenes may serve other functions, such as protection against oxidative stress |CITS: [11743121]| or defense against pathogens |CITS: [10515903]|. Alternatively, this may be a trait that has not yet been eliminated by drift or selection after A. thaliana diverged in this clade containing a number of related self-incompatible species |CITS: [11018155]|.; natural substrates
   ids: MetaCyc RXN-8423
-  (EC 4.2.3): (2E,6E)-farnesyl diphosphate = alpha-chamigrene + diphosphate
   note: Arabidopsis thaliana has at least 32 genes with sequence similarity to known terpene synthase (TPS) genes |CITS: [12207221]|, each of which are expressed in one or more organs |CITS: [16297850]|. Terpene synthase genes expressed predominantly in flowers have been further investigated for reactions catalyzed. In flowers, α-chamigrene is produced from farnesyl diphosphate by the TPS encoded by AT5G44630|CITS: [15918888]|.  Volatile terpenoids have been identified in floral emissions of Arabidopsis thaliana and associated with pollinator attraction |CITS: [11960742]|, which may serve to produce the limited amount of outcrossing which has been observed in this self-compatible species |CITS: [Abbott89]|. However, production of floral volatile terpenes may serve other functions, such as protection against oxidative stress |CITS: [11743121]| or defense against pathogens |CITS: [10515903]|. Alternatively, this may be a trait that has not yet been eliminated by drift or selection after A. thaliana diverged in this clade containing a number of related self-incompatible species |CITS: [11018155]|.; natural substrates
   ids: MetaCyc RXN-8428
-  (EC 4.2.3): (2E,6E)-farnesyl diphosphate = delta-cuprenene + diphosphate
   note: Arabidopsis thaliana has at least 32 genes with sequence similarity to known terpene synthase (TPS) genes |CITS: [12207221]|, each of which are expressed in one or more organs |CITS: [16297850]|. Terpene synthase genes expressed predominantly in flowers have been further investigated for reactions catalyzed. In flowers, δ-cuprenene is produced from farnesyl diphosphate by the TPS encoded by AT5G44630|CITS: [15918888]|.  Volatile terpenoids have been identified in floral emissions of Arabidopsis thaliana and associated with pollinator attraction |CITS: [11960742]|, which may serve to produce the limited amount of outcrossing which has been observed in this self-compatible species |CITS: [Abbott89]|. However, production of floral volatile terpenes may serve other functions, such as protection against oxidative stress |CITS: [11743121]| or defense against pathogens |CITS: [10515903]|. Alternatively, this may be a trait that has not yet been eliminated by drift or selection after A. thaliana diverged in this clade containing a number of related self-incompatible species |CITS: [11018155]|.; natural substrates
   ids: MetaCyc RXN-8431
-  (EC 4.2.3): (2E,6E)-farnesyl diphosphate = sibirene + diphosphate
   note: natural substrates
   ids: MetaCyc RXN-8542
-  (EC 4.2.3): (2E,6E)-farnesyl diphosphate = alpha-himachalene + diphosphate
   note: natural substrates
   ids: MetaCyc RXN-8543
-  (EC 4.2.3): (2E,6E)-farnesyl diphosphate = beta-himachalene + diphosphate
   note: natural substrates
   ids: MetaCyc RXN-8544
-  (EC 4.2.3): (2E,6E)-farnesyl diphosphate = gamma-himachalene + diphosphate
   note: natural substrates
   ids: MetaCyc RXN-8545
-  (EC 4.2.3): (2E,6E)-farnesyl diphosphate = (Z,E)-germacrene B + diphosphate
   note: natural substrates
   ids: MetaCyc RXN-8554
-  (EC 4.2.3): (2E,6E)-farnesyl diphosphate = seli-3,7(11)-diene + diphosphate
   note: natural substrates
   ids: MetaCyc RXN-8555
-  (EC 4.2.3): (2E,6E)-farnesyl diphosphate = guaia-6,9-diene + diphosphate
   note: natural substrates
   ids: MetaCyc RXN-8557
-  (EC 4.2.3): (2E,6E)-farnesyl diphosphate = longicyclene + diphosphate
   note: natural substrates
   ids: MetaCyc RXN-8558
-  (EC 4.2.3): (2E,6E)-farnesyl diphosphate = beta-longipinene + diphosphate
   note: natural substrates
   ids: MetaCyc RXN-8559
-  (EC 4.2.3): (2E,6E)-farnesyl diphosphate = beta-gurjunene + diphosphate
   note: natural substrates
   ids: MetaCyc RXN-8560
-  (EC 4.2.3): (2E,6E)-farnesyl diphosphate + H2O = longiborneol + diphosphate
   note: natural substrates
   ids: MetaCyc RXN-8571
-  (EC 4.2.3): (2E,6E)-farnesyl diphosphate = cyclosativene + diphosphate
   note: natural substrates
   ids: MetaCyc RXN-8573
-  (EC 4.2.3): (2E,6E)-farnesyl diphosphate = (-)-alpha-cedrene + diphosphate
   note: This enzyme, characterized from tobacco, is capable of catalysing both cisoid and transoid cyclization pathways |CITS: [20175559]|. When acting on (2E,6E)-farnesyl diphosphate, the enzyme produces |FRAME: ARISTOLOCHENE| as the major product, via the transoid pathway (|FRAME: ARISTOLOCHENE-SYNTHASE-RXN "EC 4.2.3.9, aristolochene synthase"|). When acting on (2Z,6E)-farnesyl-diphosphate, the enzyme produces several products via the cisoid pathway, the major ones being |FRAME: CPD-13069| (44%) (cf. |FRAME: RXN-12117 "EC 4.2.3.m"|), |FRAME: CPD-8776| (21.5%) and |FRAME: CPD-11392| (15.5%) (cf. |FRAME: RXN-10598 "EC 4.2.3.ap"|) |CITS: [20201526]|.; natural substrates
   ids: MetaCyc RXN-8585
-  (EC 4.2.3): (2E,6E)-farnesyl diphosphate = beta-cedrene + diphosphate
   note: natural substrates
   ids: MetaCyc RXN-8586
-  (EC 4.2.3): (2E,6E)-farnesyl diphosphate = (+)-alpha-cadinene + diphosphate
   note: natural substrates
   ids: MetaCyc RXN-8589
-  (EC 4.2.3): (2E,6E)-farnesyl diphosphate = (+)-beta-cadinene + diphosphate
   note: natural substrates
   ids: MetaCyc RXN-8590
-  (EC 4.2.3): (2E,6E)-farnesyl diphosphate = (+)-gamma-amorphene + diphosphate
   note: natural substrates
   ids: MetaCyc RXN-8591
-  (EC 4.2.3): (2E,6E)-farnesyl diphosphate = (+)-gamma-bulgarene + diphosphate
   note: natural substrates
   ids: MetaCyc RXN-8593
-  (EC 4.2.3): (2E,6E)-farnesyl diphosphate = (+)-delta-amorphene + diphosphate
   note: natural substrates
   ids: MetaCyc RXN-8594
-  (EC 4.2.3): (2E,6E)-farnesyl diphosphate = (+)-beta-amorphene + diphosphate
   note: natural substrates
   ids: MetaCyc RXN-8595
-  (EC 4.2.3): (2E,6E)-farnesyl diphosphate = (+)-beta-bulgarene + diphosphate
   note: natural substrates
   ids: MetaCyc RXN-8597
-  (EC 4.2.3): (2E,6E)-farnesyl diphosphate = (+)-alpha-bulgarene + diphosphate
   note: natural substrates
   ids: MetaCyc RXN-8600
-  (EC 4.2.3): (2E,6E)-farnesyl diphosphate = beta-ylangene + diphosphate
   note: natural substrates
   ids: MetaCyc RXN-8602
-  (EC 4.2.3): (2E,6E)-farnesyl diphosphate = alpha-ylangene + diphosphate
   note: natural substrates
   ids: MetaCyc RXN-8603
-  (EC 4.2.3): (2E,6E)-farnesyl diphosphate = (-)-cyperene + diphosphate
   note: natural substrates
   ids: MetaCyc RXN-8606
-  (EC 4.2.3): (2E,6E)-farnesyl diphosphate = rotundene + diphosphate
   note: natural substrates
   ids: MetaCyc RXN-8607
-  (EC 4.2.3): (2E,6E)-farnesyl diphosphate = sesquisabinene + diphosphate
   note: natural substrates
   ids: MetaCyc RXN-8622
- tetraprenyl-beta-curcumene synthase (EC 4.2.3.130): 3-deoxyachilleol A = (+)-ambrein
   note: natural substrates
   ids: BRENDA BS429151
- tetraprenyl-beta-curcumene synthase (EC 4.2.3.130): 8alpha-hydroxypolypoda-13,17,21-triene = onoceranoxide + 14beta-hydroxyonocera-8(26)-ene
   note: natural substrates, polymer
   ids: BRENDA BS444187
- 2-epi-5-epi-valiolone synthase (EC 4.2.3.152): D-sedoheptulose 7-phosphate = 2-epi-5-epi-valiolone + phosphate
   note: natural substrates
   ids: BRENDA BS429233
- (12E)-labda-8(17),12,14-triene synthase (EC 4.2.3.193): (+)-copalyl diphosphate = labda-8(17),12,14-triene + diphosphate
   note: natural substrates
   ids: BRENDA BS440014
- (4S)-beta-phellandrene synthase (geranyl-diphosphate-cyclizing) (EC 4.2.3.52): neryl diphosphate = (4S)-beta-phellandrene + diphosphate
   note: natural substrates
   ids: BRENDA BS444379
- beta-phellandrene synthase (neryl-diphosphate-cyclizing) (EC 4.2.3.51): 5 neryl diphosphate = 5 diphosphate + alpha-phellandrene + beta-phellandrene + alpha-terpinene + beta-terpinene + limonene
   note: natural substrates
   ids: BRENDA BS407280
- 9,13-epoxylabda-14-ene synthase (EC 4.2.3.189): peregrinol diphosphate = (13epsilon)-9,13-epoxylabda-14-ene + diphosphate
   note: natural substrates
   ids: BRENDA BS440370
- (12E)-labda-8(17),12,14-triene synthase (EC 4.2.3.193): labda-7,13-dienyl diphosphate = labda-7,12,14-triene + diphosphate
   note: natural substrates
   ids: BRENDA BS440308
- (-)-alpha-cedrene synthase (EC 4.2.3.B18): (2Z,6E)-farnesyl diphosphate = (-)-alpha-cedrene + diphosphate
   note: natural substrates
   ids: BRENDA BR49725
- (-)-beta-curcumene synthase (EC 4.2.3.B19): (2Z,6E)-farnesyl diphosphate = (-)-beta-curcumene + diphosphate
   note: natural substrates
   ids: BRENDA BR49726
- patchoulol synthase (EC 4.2.3.70): (2Z,6E)-farnesyl diphosphate = patchoulol + diphosphate
   note: natural substrates
   ids: BRENDA BS444086
- (5-formylfuran-3-yl)methyl phosphate synthase (EC 4.2.3.153): D-glyceraldehyde 3-phosphate + glycerone phosphate = (5-formylfuran-3-yl)methyl phosphate + phosphate + 2 H2O
   note: natural substrates
   ids: BRENDA BS430952
- sabinene-hydrate synthase (EC 4.2.3.11): geranyl diphosphate + H2O = cis-sabinene hydrate + diphosphate
   note: natural substrates
   ids: BRENDA BS444325
- spiroalbatene synthase (EC 4.2.3.B68): geranylgeranyl diphosphate = spiroalbatene + diphosphate
   note: natural substrates
   ids: BRENDA BR52641
- cembrene A synthase (EC 4.2.3.150): geranylgeranyl diphosphate = (S)-(+)-cembrene A + diphosphate
   note: natural substrates
   ids: BRENDA BS444330
- ent-kaurene synthase (EC 4.2.3.19): ent-copalyl diphosphate = ent-kaur-16-ene + 6alpha-hydroxy-ent-kaurane + diphosphate
   note: natural substrates
   ids: BRENDA BS444311
- kaurene synthase 2 (EC 4.2.3.B70): ent-copalyl diphosphate = ent-isopimara-7,15-diene + diphosphate
   note: natural substrates
   ids: BRENDA BR52643
- ent-kaurene synthase (EC 4.2.3.19): ent-copalyl diphosphate + H2O = 16-hydroxy-ent-kaurene + diphosphate
   note: natural substrates
   ids: BRENDA BS444303
- ent-beyerene synthase (EC 4.2.3.B66): ent-copalyl diphosphate = ent-beyerene + diphosphate
   note: natural substrates
   ids: BRENDA BR52658
- ent-kaurene synthase (EC 4.2.3.19): ent-copalyl diphosphate = ent-trachylobane + diphosphate
   note: natural substrates
   ids: BRENDA BS444315
- ent-kaurene synthase (EC 4.2.3.19): ent-copalyl diphosphate = 16alpha-hydroxykaurane + ent-kaurene + diphosphate
   note: natural substrates
   ids: BRENDA BS444305
- ent-kaurene synthase (EC 4.2.3.19): ent-copalyl diphosphate = ent-beyerene + ent-kaurene + diphosphate
   note: natural substrates
   ids: BRENDA BS444307
- syn-pimara-7,15-diene synthase (EC 4.2.3.35): 9,10-syn-copalyl diphosphate = 9beta-pimara-7,15-diene + diphosphate
   note: natural substrates
   ids: BRENDA BS398703
- tetramethyl-(3-methylidenepentenyl)-octahydronaphthalene synthase (EC 4.2.3.B28): tuberculosinyl diphosphate = (4aS,5R,6S)-1,1,5,6-tetramethyl-5-(3-methylidenepent-4-en-1-yl)-1,2,3,4,4a,5,6,7-octahydronaphthalene + diphosphate
   note: natural substrates
   ids: BRENDA BR49940
- tetraprenyl-beta-curcumene synthase (EC 4.2.3.130): squalene + H2O = 8alpha-hydroxypolypoda-13,17,21-triene
   note: natural substrates, polymer
   ids: BRENDA BS429400
- patchoulol synthase (EC 4.2.3.70): (2E,6Z)-farnesyl diphosphate = patchoulol + diphosphate
   note: natural substrates
   ids: BRENDA BS444077
- trimethyl-methylidene-(3-methylidenepentenyl)decahydronaphthalene synthase (EC 4.2.3.B27): syn-copalyl diphosphate = (4aS,5R,8aS)-1,1,4a-trimethyl-6-methylidene-5-(3-methylidenepent-4-en-1-yl)decahydronaphthalene + diphosphate
   note: natural substrates
   ids: BRENDA BR49939
- alpha-santalene synthase (EC 4.2.3.82); beta-santalene synthase (EC 4.2.3.83): (2E,6E)-farnesyl diphosphate = alpha-santalene + diphosphate
   note: natural substrates
   ids: BRENDA BS415487
- 10-epi-juneol synthase (EC 4.2.3.172); tau-cadinol synthase (EC 4.2.3.173): (2E,6E)-farnesyl diphosphate + H2O = 10-epi-junenol + diphosphate
   note: natural substrates
   ids: BRENDA BS440022
- trichodiene synthase (EC 4.2.3.6): (2E,6E)-farnesyl diphosphate = trichodiene + diphosphate + isochamigrene
   note: natural substrates
   ids: BRENDA BS444076
- valerianol synthase (EC 4.2.3.204): (2E,6E)-farnesyl diphosphate + H2O = valerianol + hedycaryol + diphosphate
   note: natural substrates
   ids: BRENDA BS448358
- valencene synthase (EC 4.2.3.73): (2E,6E)-farnesyl diphosphate = (+)-valencene + beta-elemene + diphosphate
   note: natural substrates
   ids: BRENDA BS444062
- (-)-germacrene D synthase (EC 4.2.3.75): (2E,6E)-farnesyl diphosphate = (-)-germacrene D + alpha-ylangene + diphosphate
   note: natural substrates
   ids: BRENDA BS444066
- (-)-germacrene D synthase (EC 4.2.3.75): (2E,6E)-farnesyl diphosphate = (-)-germacrene D + beta-caryophyllene + beta-copaene + diphosphate
   note: natural substrates
   ids: BRENDA BS444067
- germacrene-A synthase (EC 4.2.3.23): (2E,6E)-farnesyl diphosphate = (+)-(R)-germacrene A + beta-elemene + beta-selinene + alpha-selinene + diphosphate
   note: natural substrates
   ids: BRENDA BS444059
- alpha-bisabolene synthase (EC 4.2.3.38): (2E,6E)-farnesyl diphosphate = (S)-beta-bisabolene + alpha-bisabolol + diphosphate
   note: natural substrates
   ids: BRENDA BS444070
- (-)-beta-caryophyllene synthase (EC 4.2.3.57): (2E,6E)-farnesyl diphosphate = (E)-beta-caryophyllene + alpha-humulene + germacrene + diphosphate
   note: natural substrates
   ids: BRENDA BS444069
- (+)-delta-cadinene synthase (EC 4.2.3.13): (2E,6E)-farnesyl diphosphate = (+)-delta-cadinene + germacradien-4-ol + diphosphate
   note: natural substrates
   ids: BRENDA BS444061
- germacradienol synthase (EC 4.2.3.22): 2-trans,6-trans-farnesyl diphosphate + H2O = (4S,7R)-germacra-1(10)E,5E-dien-11-ol + diphosphate
   note: natural substrates
   ids: BRENDA BS378382